Increased, intracellular sodium (Na+) leads to Impaired Sodium-Calcium Exchange
Key event relationship 3424, AOP-Wiki
Upstream event: Increased, intracellular sodium (Na+)
Downstream event: Impaired Sodium-Calcium Exchange

Part of:
- Decreased Na/K ATPase activity leading to heart failure (AOP 556)